EC 2.7.7.105: phosphoenolpyruvate guanylyltransferase

Reaction catalysed:
- phosphoenolpyruvate + GTP + H(+) = enolpyruvoyl-2-diphospho-5'-guanosine + diphosphate
Comments:
- This enzyme is involved in the biosynthesis of coenzyme F420, a redox-active cofactor, in mycobacteria. cf. EC 2.7.7.68 and EC 2.7.7.106.
Class: Transferases (EC 2.-.-.-) > Transferring phosphorus-containing groups (EC 2.7.-.-) > Nucleotidyltransferases (EC 2.7.7.-)
Rhea reactions: phosphoenolpyruvate + GTP + H(+) = enolpyruvoyl-2-diphospho-5'-guanosine + diphosphate (RHEA:30519)
Pathways recorded on its proteins:
- Cofactor biosynthesis; coenzyme F420 biosynthesis (44)

Swiss-Prot proteins (44 in 43 organisms):
- Chloroflexus aggregans (strain MD-66 / DSM 9485): fbiD (B8G4W8)
- Chloroflexus aurantiacus (strain ATCC 29364 / DSM 637 / Y-400-fl): fbiD (B9LHE7)
- Chloroflexus aurantiacus (strain ATCC 29366 / DSM 635 / J-10-fl): fbiD (A9WC63)
- Conexibacter woesei (strain DSM 14684 / CCUG 47730 / CIP 108061 / JCM 11494 / NBRC 100937 / ID131577): fbiD (D3F5L6)
- Frankia casuarinae (strain DSM 45818 / CECT 9043 / HFP020203 / CcI3): fbiD (Q2J6X4)
- Geodermatophilus obscurus (strain ATCC 25078 / DSM 43160 / JCM 3152 / CCUG 61914 / KCC A-0152 / KCTC 9177 / NBRC 13315 / NRRL B-3577 / G-20): fbiD (D2SEH8)
- Mycobacterium bovis (strain ATCC BAA-935 / AF2122/97): fbiD (Q7TXH8)
- Mycobacterium bovis (strain BCG / Pasteur 1173P2): fbiD (A1KMX7)
- Mycobacterium bovis (strain BCG / Tokyo 172 / ATCC 35737 / TMC 1019): fbiD (C1AG98)
- Mycobacterium leprae (strain Br4923): fbiD (B8ZS07)
- Mycobacterium leprae (strain TN): fbiD (O33128)
- Mycobacterium marinum (strain ATCC BAA-535 / M): fbiD (B2HII6)
- Mycobacterium sp. (strain JLS): fbiD (A3PXR7)
- Mycobacterium sp. (strain KMS): fbiD (A1UEB3)
- Mycobacterium sp. (strain MCS): fbiD (Q1BAP9)
- Mycobacterium tuberculosis (strain ATCC 25177 / H37Ra): fbiD (A5U6Z4)
- Mycobacterium tuberculosis (strain ATCC 25618 / H37Rv): fbiD (P9WP83)
- Mycobacterium tuberculosis (strain CDC 1551 / Oshkosh): fbiD (P9WP82)
- Mycobacterium tuberculosis (strain F11): fbiD (A5WRN6)
- Mycobacterium tuberculosis (strain KZN 1435 / MDR): fbiD (C6DW66)
- Mycobacterium ulcerans (strain Agy99): fbiD (A0PQ01)
- Mycobacteroides abscessus (strain ATCC 19977 / DSM 44196 / CCUG 20993 / CIP 104536 / JCM 13569 / NCTC 13031 / TMC 1543 / L948) (Mycobacterium abscessus): fbiD (B1MDP6)
- Mycolicibacterium gilvum (strain PYR-GCK) (Mycobacterium gilvum (strain PYR-GCK)): fbiD (A4TE28)
- Mycolicibacterium paratuberculosis (strain ATCC BAA-968 / K-10) (Mycobacterium paratuberculosis): fbiD (Q73VJ2)
- Mycolicibacterium smegmatis (strain ATCC 700084 / mc(2)155) (Mycobacterium smegmatis): fbiD (A0QUZ4)
- Mycolicibacterium vanbaalenii (strain DSM 7251 / JCM 13017 / BCRC 16820 / KCTC 9966 / NRRL B-24157 / PYR-1) (Mycobacterium vanbaalenii): fbiD (A1T705)
- Nocardia farcinica (strain IFM 10152): fbiD (Q5YRY5)
- Rhodococcus erythropolis (strain PR4 / NBRC 100887): fbiD (C0ZXN6)
- Rhodococcus jostii (strain RHA1): fbiD (Q0S2F9), fbiD (Q0RVJ9)
- Rhodococcus opacus (strain B4): fbiD (C1B2N5)
- Roseiflexus castenholzii (strain DSM 13941 / HLO8): fbiD (A7NR17)
- Roseiflexus sp. (strain RS-1): fbiD (A5USE3)
- Rubrobacter xylanophilus (strain DSM 9941 / JCM 11954 / NBRC 16129 / PRD-1): fbiD (Q1AXF2)
- Salinispora arenicola (strain CNS-205): fbiD (A8M5I9)
- Sanguibacter keddieii (strain ATCC 51767 / DSM 10542 / NCFB 3025 / ST-74): fbiD (D1BJD0)
- Sphaerobacter thermophilus (strain ATCC 49802 / DSM 20745 / KCCM 41009 / NCIMB 13125 / S 6022): fbiD (D1C883)
- Streptomyces avermitilis (strain ATCC 31267 / DSM 46492 / JCM 5070 / NBRC 14893 / NCIMB 12804 / NRRL 8165 / MA-4680): fbiD (Q82JS2)
- Streptomyces coelicolor (strain ATCC BAA-471 / A3(2) / M145): fbiD (Q9ZBS2)
- Streptomyces scabiei (strain 87.22): fbiD (C9Z3U4)
- Streptosporangium roseum (strain ATCC 12428 / DSM 43021 / JCM 3005 / KCTC 9067 / NCIMB 10171 / NRRL 2505 / NI 9100): fbiD (D2AVM1)
- Thermobaculum terrenum (strain ATCC BAA-798 / CCMEE 7001 / YNP1): fbiD (D1CDA4)
- Thermomicrobium roseum (strain ATCC 27502 / DSM 5159 / P-2): fbiD (B9L4T8)
- Thermomonospora curvata (strain ATCC 19995 / DSM 43183 / JCM 3096 / KCTC 9072 / NBRC 15933 / NCIMB 10081 / Henssen B9): fbiD (D1AB53)
